a UDP-3-O-[(3R)-3-hydroxyacyl]-alpha-D-glucosamine (cpd37750) in ModelSEED biochemistry

formula C18H27N3O18P2R, charge -1; SMILES *[C@@H](O)CC(=O)O[C@@H]1[C@@H]([NH3+])[C@@H](OP(=O)([O-])OP(=O)([O-])OC[C@H]2O[C@@H](n3ccc(=O)[nH]c3=O)[C@H](O)[C@@H]2O)O[C@H](CO)[C@H]1O

ChEBI 137740

Formed in:
- H2O + a UDP-3-O-[(3R)-3-hydroxyacyl]-N-acetyl-alpha-D-glucosamine <=> Acetate + a UDP-3-O-[(3R)-3-hydroxyacyl]-alpha-D-glucosamine (rxn56403)
Consumed in:
- a UDP-3-O-[(3R)-3-hydroxyacyl]-alpha-D-glucosamine + a (3R)-hydroxyacyl-[ACP] <=> H+ + ACP + a UDP-2-N,3-O-bis[(3R)-3-hydroxyacyl]-alpha-D-glucosamine (rxn53579)